TF–FVIIa–driven PAR2 activation triggers EV generation from human TNBC cells, which promotes EMT in non–metastatic breast cancer cells, leading to the induction of proliferation, migration, invasion, and anti–apoptosis
Extracellular Vesicles in Triple–Negative Breast Cancer: Immune Regulation, Biomarkers, and Immunotherapeutic Potential. Kaushik Das, et al. Cancers (Basel). 2023 Oct;15(19). PMC10571545, F5

TF–FVIIa–driven PAR2 activation triggers EV generation from human TNBC cells, which promotes EMT in non–metastatic breast cancer cells, leading to the induction of proliferation, migration, invasion, and anti–apoptosis. TF–FVIIa–mediated cleavage of PAR2 in human TNBC cells leads to the intracellular activation of AKT, ROCK, and ERK1/2 pathways independently, which promotes the release of EVs packaged with miR–221 via actomyosin reorganization. TNBC–EVs are taken up by non–metastatic breast cancer cells, thereby delivering miR–221 into the recipient cells. In recipient cells, miR–221 targets PTEN, leading to the activation of AKT/p65–signaling pathway in which the activated (via phosphorylation) p65 enters the nucleus to stimulate the upregulation of N–cadherin and vimentin while downregulating the expression of E–cadherin. As a result of this, EMT is induced, which ultimately leads to the promotion of proliferation, migration, invasion, and anti–apoptosis of EV–fused recipient cells. Red arrows indicate decreased and green arrow indicate increased levels.

Candidate Homo sapiens genes, from OCR of the figure and alias matching: CDH1, CDH2, PTEN
